Organism: Cladosporium fulvum
Core enzymes: NR-PKS

Genes, in cluster order
- claC: short-chain dehydrogenase/reductase ClaC
- claB: dehydratase ClaB
- claA: transcriptional coactivator ClaA
- claE: transcription factor ClaE
- claG: polyketide synthase ClaG
- claF: metallo-beta-lactamase-like thioesterase ClaF
- claK: short-chain dehydrogenase/reductase ClaK
- claM: cytochrome P450 monooxygenase ClaM
- claN: short-chain dehydrogenase/reductase ClaN

References: PMID 27274078, doi:10.1073/pnas.1603528113

The cluster makes cladofulvin (FunBGCs FBGC00239).